The Synthetase Sequestration Model (SSM) is a simplified translation model that considers explicitly two main steps in the process of tRNA aminoacylation: first, the tRNA is bound by the aminoacyl tRNA synthetase, and in a second step, the amino acid is attached to the tRNA. The tRNA then participates in the translation reaction, becoming deacylated as a result. The tRNA exists in states bound, charged and uncharged. In the bound state, the tRNA is bound to the synthetase but uncharged, i.e., the tRNA is sequestered by the synthetase. The model predicts how the balance between the three different tRNA states (empty, bound and charged) changes depending on aminoacyl tRNA synthetase availability.
Publication: The molecular aetiology of tRNA synthetase depletion: induction of a GCN4 amino acid starvation response despite homeostatic maintenance of charged tRNA levels | Ian Stansfield, Matthew R McFarland, Corina D Keller, Brandon M Childers, Stephen A Adeniyi, Holly Corrigall, Adélaïde Raguin, M Carmen Romano, | Nucleic Acids Research , 1/ 2020 , DOI: 10.1093/nar/gkaa055 | University of Aberdeen | During protein synthesis, charged tRNAs deliver amino acids to translating ribosomes, and are then re-charged by tRNA synthetases (aaRS). In humans, mutant aaRS cause a diversity of neurological disorders, but their molecular aetiologies are incompletely characterised. To understand system responses to aaRS depletion, the yeast glutamine aaRS gene (GLN4) was transcriptionally regulated using doxycycline by tet-off control. Depletion of Gln4p inhibited growth, and induced a GCN4 amino acid starvation response, indicative of uncharged tRNA accumulation and Gcn2 kinase activation. Using a global model of translation that included aaRS recharging, Gln4p depletion was simulated, confirming slowed translation. Modelling also revealed that Gln4p depletion causes negative feedback that matches translational demand for Gln-tRNAGln to aaRS recharging capacity. This maintains normal charged tRNAGln levels despite Gln4p depletion, confirmed experimentally using tRNA Northern blotting. Model analysis resolves the paradox that Gln4p depletion triggers a GCN4 response, despite maintenance of tRNAGln charging levels, revealing that normally, the aaRS population can sequester free, uncharged tRNAs during aminoacylation. Gln4p depletion reduces this sequestration capacity, allowing uncharged tRNAGln to interact with Gcn2 kinase. The study sheds new light on mutant aaRS disease aetiologies, and explains how aaRS sequestration of uncharged tRNAs can prevent GCN4 activation under non-starvation conditions.

Format: Original code

This describes McFarland2020 - Synthetase sequestration Model:a combined translation and tRNA charging cycle (BioModels MODEL2001080005).